Organism: Drosophila melanogaster

Ligands in cell-cell communication lists:
1. DIP-gamma: listed by FlyPhoneDB2; other; high rank; annotation

Receptor: dpr16